MNXR97654: DUTP transport via dCDP antiport

Reaction: dCDP [side 1] + dUTP [side 2] = dCDP [side 2] + dUTP [side 1]
Mass and charge balanced. Transport between compartments.
Compounds:
- dCDP (MNXM411; chebi:58593), C9H12N3O10P2, charge -3, SMILES NC1=NC(=O)N([C@H]2C[C@H](O)[C@@H](COP(=O)([O-])OP(=O)([O-])[O-])O2)C=C1
- dUTP (MNXM452; chebi:61555), C9H11N2O14P3, charge -4, SMILES O=C1C=CN([C@H]2C[C@H](O)[C@@H](COP(=O)([O-])OP(=O)([O-])OP(=O)([O-])[O-])O2)C(=O)N1

The same reaction in each source database:
- BiGG DNDPt41m (DUTP transport via dCDP antiport): DCDP C9H12N3O10P2 [cytosol] + DUTP C9H11N2O14P3 [mitochondrion] = DUTP C9H11N2O14P3 [cytosol] + DCDP C9H12N3O10P2 [mitochondrion]
- VMH DNDPt41m: dCDP [mitochondrion] + dUTP [cytosol] => dCDP [cytosol] + dUTP [mitochondrion]
